MNXR108106: 4-hydroxyphenylpyruvate carboxy-lyase

Reaction: CO2 (MNXM13) + (4-hydroxyphenyl)acetaldehyde (MNXM479) = 3-(4-hydroxyphenyl)pyruvate (MNXM153) + H(+) (MNXM1)
Mass and charge balanced.
Compounds:
- CO2 (MNXM13; chebi:16526), CO2, charge 0, SMILES O=C=O
- (4-hydroxyphenyl)acetaldehyde (MNXM479; chebi:15621), C8H8O2, charge 0, SMILES O=CCC1=CC=C(O)C=C1
- 3-(4-hydroxyphenyl)pyruvate (MNXM153; chebi:36242), C9H7O4, charge -1, SMILES O=C([O-])C(=O)CC1=CC=C(O)C=C1
- H(+) (MNXM1; mnx:PROTON), H, charge 1, SMILES [H+]
EC numbers: 4.1.1.80 (4-hydroxyphenylpyruvate decarboxylase)

The same reaction in each source database:
- BiGG C4HP: CO2 CO2 + 4-Hydroxyphenylacetaldehyde = 3-(4-Hydroxyphenyl)pyruvate + H+
- KEGG R03341 (4-hydroxyphenylpyruvate carboxy-lyase): 3-(4-Hydroxyphenyl)pyruvate <=> 4-Hydroxyphenylacetaldehyde + CO2
- MetaCyc 4.1.1.80-RXN: 3-(4-hydroxyphenyl)pyruvate + H+ => (4-hydroxyphenyl)acetaldehyde + CO2
- Rhea 18697: 3-(4-hydroxyphenyl)pyruvate + H(+) = (4-hydroxyphenyl)acetaldehyde + CO2
- ModelSEED rxn02396 (4-hydroxyphenylpyruvate carboxy-lyase; 4-hydroxyphenylpyruvate carboxy-lyase (4-hydroxyphenylacetaldehyde-forming); 4-hydroxyphenylpyruvate decarboxylase; R03341): H+ + p-hydroxyphenylpyruvate = CO2 + 4-Hydroxyphenylacetaldehyde
- VMH 34HPPDC: h + 3-(4-hydroxyphenyl)pyruvate => Carbon dioxide + (4-hydroxyphenyl)acetaldehyde
